Organism: Pestalotiopsis fici W106-1
Core enzymes: NRPS-PKS

Genes, in cluster order
- fnsA (PFICI_04360; ETS82484.1; 2717 aa, +): nonribosomal peptide synthetase-polyketide synthase FnsA

References: PMID 36289208, doi:10.1038/s41467-022-34150-7

The cluster makes naringenin chalcone (FunBGCs FBGC00531).